Causal activity model. Organism: Xenopus laevis.

1. activity of pdx1.L [PMID 16751182]
   is causally upstream of or within, positive effect (+) endocrine pancreas development [PMID 16751182]
   is causally upstream of, positive effect (+) exocrine pancreas development [PMID 16751182]

2. activity of XB-GENE-484429 [PMID 16751182]
   is causally upstream of, positive effect (+) endocrine pancreas development [PMID 16026968, PMID 16751182]; exocrine pancreas development [PMID 16026968, PMID 16751182]

Gene products: XB-GENE-484429, pdx1.L

Model: XB-ART-261: Combined ectopic expression of Pdx1 and Ptf1a/p48 results in the stable conversion of posterior endoderm into endocrine and exocrine pancreatic tissue.